Reaction: dUDP (MNXM572) [side 1] = dUDP (MNXM572) [side 2]
Mass and charge balanced. Transport between compartments.
Compounds:
- dUDP (MNXM572; chebi:60471), C9H11N2O11P2, charge -3, SMILES O=C1C=CN([C@H]2C[C@H](O)[C@@H](COP(=O)([O-])OP(=O)([O-])[O-])O2)C(=O)N1

The same reaction in each source database:
- BiGG: DUDP C9H11N2O11P2 [nucleus] = DUDP C9H11N2O11P2 [cytosol]
- ModelSEED: dUDP [outside] = dUDP [inside]
- VMH: dUDP [cytosol] => dUDP [nucleus]

Names: DUDP nuclear transport; TRANS-RXNAVI-26378.ce.brachyexp.DUDP_DUDP

Source identifiers: BiGG DUDPtn, ModelSEED rxn29332, VMH DUDPtn
MetaNetX MNXR97812
